Reaction catalysed:
- Hydrolysis of (1->4)-linkages in (1->4)-beta-D-glucans, to remove successive glucose units
Pathways recorded on its proteins:
- Glycan metabolism; cellulose degradation (3)
- Glycan metabolism; beta-D-glucan degradation (3)

Swiss-Prot proteins (3 in 3 organisms):
- Caldicellulosiruptor owensensis (strain ATCC 700167 / DSM 13100 / OL): Calow_0296 (E4Q361)
- Thermotoga neapolitana: bglA (P0C946)
- Thermotoga neapolitana (strain ATCC 49049 / DSM 4359 / NBRC 107923 / NS-E): gghA (B9K7M5)

This is EC 3.2.1.74, glucan 1,4-beta-glucosidase.
Other names: 1,4-beta-D-glucan glucohydrolase; exo-1,4-beta-D-glucosidase; exo-1,4-beta-glucanase; exo-1,4-beta-glucosidase
Class: Hydrolases (EC 3.-.-.-) > Glycosylases (EC 3.2.-.-) > Glycosidases, i.e. enzymes hydrolyzing O- and S-glycosyl compounds (EC 3.2.1.-)
Comments:
- Acts on 1,4-beta-D-glucans and related oligosaccharides.
- Cellobiose is hydrolyzed, but very slowly.
